Mephenytoin
Rattus norvegicus, Comparative Toxicogenomics Database, MeSH D008617

Effects on cell and tissue processes:
- [mHA11 affects xenobiotic metabolic process] which results in decreased metabolism of Mephenytoin, in Microsomes, Liver (PMID 31145889)
- [[mHA11 affects xenobiotic metabolic process] which results in decreased metabolism of Mephenytoin] which results in decreased abundance of 4-hydroxymephenytoin, in Microsomes, Liver (PMID 31145889)
